VPRBP: innate immunity interactions
Curated in InnateDB. Organism: Homo sapiens.

- CUL4A physically associates with VPRBP (physical association). anti tag coimmunoprecipitation, epithelial cell, embryonic kidney cell line, PMID 21145461
- NEDD8 physically associates with VPRBP (physical association). anti tag coimmunoprecipitation, epithelial cell, embryonic kidney cell line, PMID 21145461